An enzyme class
Reactions measured:
- H+ + NADPH + Succinate semialdehyde <-> NADP+ + 4-Hydroxybutanoate
- H+ + NADPH + 2-Carboxybenzaldehyde <-> NADP+ + 2-(Hydroxymethyl)benzoic acid
- H+ + NADPH + 2-Nitrobenzaldehyde <-> NADP+ + 2-Nitrobenzyl alcohol
- H+ + NADPH + 9,10-Phenanthroquinone <-> NADP+ + Phenanthrene-9,10-diol
- H+ + NADPH + 16-Ketoestrone <-> NADP+ + 16-Hydroxyestrone
- H+ + NADPH + Isatin <-> NADP+ + 2,3-Dihydroxyindole
- H+ + NADPH + p-Nitrobenzaldehyde <-> NADP+ + p-Nitrobenzyl alcohol
- H+ + NADPH + Aflatoxin B1 dihydrodiol <-> NADP+ + Aflatoxin B1 dialcohol
- H+ + NADPH + Methylglyoxal <-> NADP+ + Hydroxyacetone
- H+ + NADPH + Camphorquinone <-> Unknown + NADP+
- H+ + NADPH + Trans, trans-muconaldehyde <-> Unknown + NADP+
- H+ + NADPH + Dimethylglyoxal <-> NADP+ + Acetoin
- NADH + H+ + p-Nitrobenzaldehyde <-> NAD+ + p-Nitrobenzyl alcohol
- H+ + NADPH + 3-Oxopropanoate <-> NADP+ + 3-Hydroxypropanoate

EC 1.1.1.n11, Succinic semialdehyde reductase (SABIO-RK enzyme)
Other names: EC Classification 1.1.1.n11
Class: Oxidoreductases > Acting on the CH-OH group of donors > With NAD(+) or NADP(+) as acceptor